alpha-N-dichloroacetyl-p-aminophenylserinol (cpd39879) in ModelSEED biochemistry

formula C11H14Cl2N2O3, charge 0; SMILES Nc1ccc([C@@H](O)[C@@H](CO)NC(=O)C(Cl)Cl)cc1; InChIKey BFLNGKUCFYKCFZ-RKDXNWHRSA-N

Synonyms: (1R,2R)-1-(4-aminophenyl)-2-(dichloroacetylamino)-1,3-propanediol; N-[(1R,2R)-1-(4-aminophenyl)-1,3-dihydroxypropan-2-yl]-2,2-dichloroacetamide; N-[(1R,2R)-2-(4-aminophenyl)-2-hydroxy-1-(hydroxymethyl)ethyl]-2,2-dichloroacetamide

MetaCyc CPD-21781; ChEBI 47325

Formed in:
- dichloroacetyl-[acp] + (1R,2R)-2-amino-1-(4-aminophenyl)propane-1,3-diol <=> ACP + alpha-N-dichloroacetyl-p-aminophenylserinol (rxn57724)
Consumed in:
- 2 O2 + 2 H+ + Donor-H2 + alpha-N-dichloroacetyl-p-aminophenylserinol <=> 2 H2O + Chloramphenicol + Sulfur-Acceptors (rxn54569)
- 2 O2 + Donor-H2 + alpha-N-dichloroacetyl-p-aminophenylserinol <=> 2 H2O + Chloramphenicol + Acceptor (rxn59796)